A KEGG ortholog group

Functional classification
KEGG Orthology (KO) > Brite Hierarchies > Protein families: signaling and cellular processes > Lectins
Lectins > L-type lectins

Name of this ortholog: serum amyloid P component
KEGG ortholog K23267
Symbol: APCS, SAP

Genes in model organisms
Homo sapiens (human): APCS
Mus musculus (house mouse): Apcs
Rattus norvegicus (rat): Apcs

Cross-references
TC: 1.C.92.1.2

References
Mantzouranis EC et al. Human serum amyloid P component. cDNA isolation, complete sequence of pre-serum amyloid P component, and localization of the gene to chromosome 1. J Biol Chem 260:7752-6 (1985) PMID:2987268
